MicroRNAs in placental health and disease
MicroRNAs in placental health and disease. Jean-Francois Mouillet, et al. Am J Obstet Gynecol. ;213(4 0):S163-S172. PMC4592520, F1

In the canonical pathway, miRNA precursors transcribed from exonic, intronic, or intergenic sequences are recognized by the RNA-binding protein DGCR8 and cleaved by the RNase III Drosha. This cleavage generates a 55- to 70-nt pre-miRNA hairpin that is exported to the cytoplasm, where it undergoes a second cleavage by the RNase III enzyme Dicer that removes the terminal loop. The miRNA duplex is then loaded into the RISC complex containing Ago2 in mammals. Some miRNAs derive from mirtron loci, which produce short intronic hairpins that are excised by the splicing machinery. Mirtron intermediates are then linearized by the lariat-debranching enzyme and exported to the cytoplasm where they are further processed by Dicer. Some mirtrons are produced with extended 5’ or 3’ end regions (“tailed mirtrons”) and trimmed before their export and cleavage by Dicer. In the case of miR-451, processing of the primary transcript by Drosha releases an unusually short hairpin that cannot be cleaved. Instead, it is directly loaded onto the RISC complex and cleaved by Ago2 to release a 30-nt-long precursor that is likely processed and trimmed by Poly(A)-specific ribonuclease (PARN) to produce mature miR-451.

Text mining of the figure suggests these Homo sapiens genes: DROSHA, DGCR8, AGO2
